ERBB4
Type: protein
Organism: Homo sapiens
Identifier: Q15303
Protein name: Receptor tyrosine-protein kinase erbB-4

Targets:
ERBB4 up-regulates CBL by binding. PMID 18793634, PMID 16829981
ERBB4 up-regulates GRB2 by binding. PMID 16729043, PMID 16829981
ERBB4 up-regulates PI3K (complex) by binding. PMID 16729043
ERBB4 up-regulates PIK3CA by binding. PMID 16729043
ERBB4 up-regulates PIK3CB by binding. PMID 16729043
ERBB4 up-regulates PIK3CD by binding. PMID 16729043
ERBB4 up-regulates PIK3CG by binding. PMID 16729043
ERBB4 up-regulates STAT5A by binding. PMID 16729043
ERBB4 up-regulates the activity of STAT5A by phosphorylation at Tyr694. PMID 15863494
ERBB4 up-regulates SHC3 by relocalization. PMID 16729043, PMID 16829981